An enzyme

Reaction
  2-deoxy-D-ribosyl-base1 + base2 = 2-deoxy-D-ribosyl-base2 + base1

Reactions in KEGG
  Thymidine + Base <=> Deoxynucleoside + Thymine (R02806)
  Deoxynucleoside + Base <=> Deoxynucleoside + Base (R04168)

Substrates
  2-deoxy-D-ribosyl-base1; base2

Products
  2-deoxy-D-ribosyl-base2; base1

The enzyme described above: nucleoside deoxyribosyltransferase
EC 2.4.2.6
Class: Transferases > Glycosyltransferases > Pentosyltransferases
Systematic name: nucleoside:purine(pyrimidine) deoxy-D-ribosyltransferase
Also called: purine(pyrimidine) nucleoside:purine(pyrimidine) deoxyribosyl transferase; deoxyribose transferase; nucleoside trans-N-deoxyribosylase; trans-deoxyribosylase; trans-N-deoxyribosylase; trans-N-glycosidase; nucleoside deoxyribosyltransferase I (purine nucleoside:purine deoxyribosyltransferase: strictly specific for transfer between purine bases); nucleoside deoxyribosyltransferase II [purine(pyrimidine) nucleoside:purine(pyrimidine) deoxyribosyltransferase]

Comment
  Base1 and base2 represent various purines and pyrimidines.

Orthologs
  nucleoside deoxyribosyltransferase (K08728)

History
  EC 2.4.2.6 created 1961

References
  KALCKAR HM et al. Trans-N-glycosidase studied with radioactive adenine. Biochem J 50:397-400 (1952) PMID:14915963
  MACNUTT WS. The enzymically catalysed transfer of the deoxyribosyl group from one purine or pyrimidine to another. Biochem J 50:384-97 (1952) PMID:14915962
  ROUSH AH and BETZ RF. Purification and properties of trans-N-deoxyribosylase. J Biol Chem 233:261-6 (1958) PMID:13563482
